Organism: Homo sapiens

Receptors in cell-cell communication lists:
CD93 (Complement component C1q receptor): listed by Baccin 2019 (via LIANA), CellTalkDB, Cellinker (via LIANA), ConnectomeDB2025, LIANA consensus, LRdb, NicheNet v2, OmniPath ligrecextra, Ramilowski 2015, connectomeDB2020, iTALK; secreted ligand; literature supported; PMID 9476117
CALCR (Calcitonin receptor): listed by Baccin 2019 (via LIANA), CellTalkDB, ConnectomeDB2025, LIANA consensus, LRdb, NicheNet v2, OmniPath ligrecextra, Ramilowski 2015, iTALK; literature supported; PMID 11560994
LRP1 (Prolow-density lipoprotein receptor-related protein 1): listed by Cellinker (via LIANA), ConnectomeDB2025, LIANA consensus, NicheNet v2; PMID 11560994, 21054788
C1QB (Complement C1q subcomponent subunit B): listed by Cellinker (via LIANA), LIANA consensus, NicheNet v2
CALR (Calreticulin): listed by Cellinker (via LIANA)

Ligand: MBL2
Protein name: Mannose-binding protein C